Ortholog: cochlin
KEGG ortholog K23574
Symbol: COCH

Diseases
  Deafness, autosomal dominant (H00604)
  Deafness, autosomal recessive (H00605)
  Bilateral sudden sensorineural hearing loss (H01705)

Functional classification
  KEGG Orthology (KO) > Brite Hierarchies > Protein families: signaling and cellular processes > Domain-containing proteins not elsewhere classified
  Domain-containing proteins not elsewhere classified > Von Willebrand domain-containing proteins > VWA domain-containing proteins

Genes in model organisms
  Homo sapiens (human): COCH
  Mus musculus (house mouse): Coch
  Rattus norvegicus (rat): Coch
  Danio rerio (zebrafish): coch

Cross-references
  GO: 0005518
  TC: 8.A.54.1.3

References
  Robertson NG et al. Mapping and characterization of a novel cochlear gene in human and in mouse: a positional candidate gene for a deafness disorder, DFNA9. Genomics 46:345-54 (1997) PMID:9441737
